A proposed mechanism where Dexibuprofen could constitute a potential treatment for AD
Dexibuprofen prevents neurodegeneration and cognitive decline in APPswe/PS1dE9 through multiple signaling pathways. Miren Ettcheto, et al. Redox Biol. 2017 Oct;13:345-352. PMC5480981, Fig. 6

A proposed mechanism where Dexibuprofen could constitute a potential treatment for AD. DXI causes a reduction in neuroinflammatory process which decreases three key signaling pathways, CABLES/c-ABL, hippocampal insulin pathway and the β-secretase enzyme, which are directly involved in the production and metabolism of Aβ, TAU phosphorylation and memory improvement. These signaling pathways constitute an early target for the treatment of AD with DXI, probably in a presymptomatic stage which can explain the potential use of this drug in neurodegenerative diseases.

Candidate Homo sapiens genes, from OCR of the figure and alias matching: REL, BACE1, MAPT, ABL1, RELA, NFKB1, TNF, RELB, NFKB2
